# NagC regulon

Organism: Psychromonas ingrahamii 37
Source: RegPrecise 3
Regulator type: Transcription factor
Regulation mode: repressor
Size: 1 genes in 1 operons
Method: comparative genomics reconstruction; positions are relative to the first gene's start codon

Regulated operons:
Operon nagA
  Site: CAATTTTCAATTGTAAAATAA at -161 (score 5.3)
  nagA (Ping_0489): N-acetylglucosamine-6-phosphate deacetylase (EC 3.5.1.25)

Biological process: N-acetylglucosamine utilization
Effector: N-acetylglucosamine-6-phosphate
Regulator family: ROK
Regulator locus tag: Ping_0488
Regulog: NagC - Psychromonadaceae/Aeromonadales
